Automatic matches of the figure's words to Homo sapiens gene names (unchecked): TRIM63, AREG, PRKG1, TNNT2, IGF2R, PI3, TNNC1, TNNT3, NEUROG1, PNMA1, NKX2-2, PAX4, ITGA6, PSMC5, PLEKHF1, LDB1, ZMYND19, CBFA2T3, HNF4A, SLC6A4, PRPF38B, CRB3, GRIN2D, GJB1, CYP51A1, FOSL2
Automatic matches of the figure's words to Mus musculus gene names (unchecked): Trim63, Areg, Prkg1, Tnnt2, Igf2r, Tnnc1, Tnnt3, Neurog1, Pnma1, Ins1, Nkx2-2, Pax4, Itga6, Psmc5, Plekhf1, Ldb1, Zmynd19, Cbfa2t3, Hnf4a, Slc6a4, Prpf38b, Crb3, Grin2d, Gjb1, Fosl2

Caption: IPA network analyses were applied to differentially expressed genes in mouse brain after in vivo ketamine exposure. The two top networks were merged to create the gene interaction network that involved Tnnt 1 (oval), which is regulated by Fox O1 (circle) and involved in the Calcium signaling pathway (rectangle). Dark gray color: up-regulated genes. Light gray color: down-regulated genes. White color: genes that were not differentially expressed after ketamine treatment.
Paper: Characterization of the Early CNS Stress Biomarkers and Profiles Associated with Neuropsychiatric Diseases. XR Lowe, et al. Curr Genomics. 2012 Sep;13(6):489-497. PMC3426783, F4
Pathway figure: IPA network analyses were applied to differentially expressed genes in mouse brain after in vivo ketamine exposure
